Pathway figure: This figure illustrates the diverse neuroprotective effects of Rut and its underlying molecular mechanisms
Paper: Molecular mechanisms of neuroprotective effect of rutin. Zhang Chunmei, et al. Front Pharmacol. 2025;16(NA). PMC12170582, F5
Possible Homo sapiens genes, matched automatically to the figure's text: TLR4, CA3, BDNF, NGF, GDNF, BACE1, APP

Caption: This figure illustrates the diverse neuroprotective effects of Rut and its underlying molecular mechanisms. Rut exhibits antidepressant effects by modulating the CA3 region and the HPA axis, as well as influencing GABA and GAD67. It demonstrates anticonvulsant properties through interactions with Glu, AMPA, NMDA receptors, and components like GluA1, GluA2, IL-1R1, and TLR4. Rut’s analgesic effects are linked to its interaction with CB1, CRIP1a, MAPK, and NF-κB pathways. The compound enhances neural signaling by regulating BDNF, GDNF, ERα, and ERβ. Additionally, rutin improves learning and memory skills via NGF, TrkA, TrkB, and CREB. The figure also highlights Rut’s role in protecting the BBB by modulating miR-124, MMP-9, BACE1, and APP. Furthermore, it shows Rut’s influence on GAD67 and Aβ in the context of neurological protection. Overall, this diagram provides a comprehensive overview of rutin’s multifaceted neuroprotective and neuromodulatory effects
